Kinetic measurements of one enzymatic reaction
Mycobacterium tuberculosis: ribose-phosphate diphosphokinase (EC 2.7.6.1), prs (P9WKE3). Source: Biochemical characterization of the Mycobacterium tuberculosis phosphoribosyl-1-pyrophosphate synthetase (PMID 21045009).
  - forward direction; activated by Phosphate; cofactor Mn2+; Kd(ADP) 0.0005126 ± 3.957e-05 M, concentration(Mn2+) 0.002 M, Hill coefficient(ADP) 2, concentration(ADP) 0 to 0.002 M, concentration(PrsA) 7e-05 M

Reaction: ADP + PrsA <-> Enzyme-ligand complex (SABIO-RK)